EC 1.2.1.107: glyceraldehyde-3-phosphate dehydrogenase (arsenate-transferring) (BRENDA)
Reaction: D-glyceraldehyde 3-phosphate + arsenate + NAD+ = 1-arsono-3-phospho-D-glycerate + NADH + H+
Class: Oxidoreductases > Acting on the aldehyde or oxo group of donors > With NAD+ or NADP+ as acceptor
Synonyms: acylglyceraldehyde-3-phosphate dehydrogenase, AsV reductase, D-glyceraldehyde-3-phosphate dehydrogenase, FA-GPDH, G3P dehydrogenase, G3PD, G3PDH, GAPDH, glyceraldehyde-3-P dehydrogenase, GPD, [beta-(2-furyl)acryloyl]glyceraldehyde-3-phosphate dehydrogenase
MetaCyc pathways: arsenate detoxification V

Machado, A.; Silva, M.; Iulek, J. Expression, purification, enzymatic characterization and crystallization of glyceraldehyde-3-phosphate dehydrogenase from Naegleria gruberi, the first one from phylum Percolozoa (2016), Protein Expr. Purif., 127, 125-130 .
Organisms: Naegleria gruberi
Natural substrates and products: D-glyceraldehyde 3-phosphate + arsenate + NAD+ => 1-arsono-3-phospho-D-glycerate + NADH + H+
Cofactors: NAD+
pH optimum: 8
pH range: 7.5-8.5 (high activity between pH 7.5 and 8.5)
Temperature optimum: 25 °C
Temperature range: 20-30 °C (high activity between 20 and 30°C)
Crystal structure: hanging drop vapor diffusion method, using either 12.9% (w/w) PEG 2000, 50 mM acetate buffer (pH 5.2) and 6.4% (w/v) PEG 200 or2.5% (w/v) PEG 1000, 50 mM acetate buffer (pH 4.8) and 25.7% (w/v) PEG 2000 MME
Cloning: expressed in Escherichia coli BL21(DE3) cells
Purification: nickel affinity column chromatography and Superdex 75 gel filtration
Names used: GAPDH

Malhotra, O.; Bernhard, S. Role of nicotinamide adenine dinucleotide as an effector in formation and reactions of acylglyceraldehyde-3-phosphate dehydrogenase (1981), Biochemistry, 20, 5529-5538 .
Organisms: Acipenser sp.
Substrates and products: DL-glyceraldehyde 3-phosphate + arsenate + NAD+ -> 1-arsono-3-phospho-D-glycerate + NADH + H+
Cofactors: NAD+
Source tissue: muscle
Names used: acylglyceraldehyde-3-phosphate dehydrogenase; FA-GPDH

Malhotra, O.; Bernhard, S. Noncovalent modulation by ATP of the acyl transfer from acyl-glyceraldehyde-3-phosphate dehydrogenase to phosphate (1989), Biochemistry, 28, 124-128 .
Organisms: Acipenser sp.
Natural substrates and products: D-glyceraldehyde 3-phosphate + arsenate + NAD+ -> 1-arsono-3-phospho-D-glycerate + NADH + H+
Cofactors: NAD+
Source tissue: muscle
Names used: FA-GPDH; [beta-(2-furyl)acryloyl]glyceraldehyde-3-phosphate dehydrogenase

Liu, L.; Huskey, W. Progress in establishing the rate-limiting features and kinetic mechanism of the glyceraldehyde-3-phosphate dehydrogenase reaction (1992), Biochemistry, 31, 6898-6903 .
Organisms: Oryctolagus cuniculus
Natural substrates and products: D-glyceraldehyde 3-phosphate + arsenate + NAD+ -> 1-arsono-3-phospho-D-glycerate + NADH + H+
Cofactors: NAD+
Source tissue: muscle
Names used: GAPDH

Tomschy, A.; Glockshuber, R.; Jaenicke, R. Functional expression of D-glyceraldehyde-3-phosphate dehydrogenase from the hyperthermophilic eubacterium Thermotoga maritima in Escherichia coli Authenticity and kinetic properties of the recombinant enzyme (1993), Eur. J. Biochem., 214, 43-50 .
Organisms: Thermotoga maritima, Thermotoga maritima MSB 8
Natural substrates and products: D-glyceraldehyde 3-phosphate + arsenate + NAD+ -> 1-arsono-3-phospho-D-glycerate + NADH + H+ [Thermotoga maritima, Thermotoga maritima MSB 8]
Cofactors: NAD+ [Thermotoga maritima]
Inhibitors (-): arsenate (the enzyme is allosterically inhibited at concentrations above 10 mM) [Thermotoga maritima]; D-glyceraldehyde 3-phosphate (the enzyme is allosterically inhibited at concentrations above 1 mM) [Thermotoga maritima]; L-Glyceraldehyde 3-phosphate (the enzyme is allosterically inhibited at concentrations above 1 mM) [Thermotoga maritima]
KM: 0.012 mM for NAD+ (at pH 8.0 and 40°C) [Thermotoga maritima]; 3.3 mM for D-glyceraldehyde 3-phosphate (at pH 8.0 and 40°C) [Thermotoga maritima]; 18 mM for arsenate (at pH 8.0 and 40°C) [Thermotoga maritima]
Subunits: x * 40000, SDS-PAGE [Thermotoga maritima]
Cloning: expressed in Escherichia coli W3CG cells [Thermotoga maritima]
Purification: phenyl-Sepharose column chromatography and DEAE-cellulose column chromatography [Thermotoga maritima]
Names used: D-glyceraldehyde-3-phosphate dehydrogenase [Thermotoga maritima]; GAPDH [Thermotoga maritima]

Veress, L.; Mullin, D.; Bovarsky, D.; Dimaunahan, C.; Byers, L. The role of His-176 in the chemical mechanism and thermal stability of glyceraldehyde-3-phosphate dehydrogenase (1996), FASEB J., 10, A1385.
Organisms: Geobacillus stearothermophilus
Natural substrates and products: D-glyceraldehyde 3-phosphate + arsenate + NAD+ -> 1-arsono-3-phospho-D-glycerate + NADH + H+
Cofactors: NAD+
kcat: 100 s-1 for D-glyceraldehyde 3-phosphate (mutant enzyme H176N, at pH 8.5 and 27°C); 100 s-1 for D-glyceraldehyde 3-phosphate (wild type enzyme, at pH 8.5 and 27°C)
Variants: H176N (the mutant shows a Km value 5times smaller than for the wild type enzyme while the Km value for arsenate is about 5times larger. The mutant has a significantly reduced thermal stability at 65°C. The half-life for thermal denaturation for the mutant holoenzyme is increased nearly 100fold over the corresponding value for the apoenzyme)
Names used: GPD

Tsai, I.; Murthy, S.; Steck, T. Effect of red cell membrane binding on the catalytic activity of glyceraldehyde-3-phosphate dehydrogenase (1982), J. Biol. Chem., 257, 1438-1442 .
Organisms: Homo sapiens, Oryctolagus cuniculus
Natural substrates and products: D-glyceraldehyde 3-phosphate + arsenate + NAD+ -> 1-arsono-3-phospho-D-glycerate + NADH + H+ [Homo sapiens, Oryctolagus cuniculus]
Cofactors: NAD+ [Homo sapiens, Oryctolagus cuniculus]
Inhibitors (-): Ghost band 3 polypeptide (the inhibition is competitive with respect to NAD+ and arsenate, but non-competitive with glyceraldehyde 3-phosphate) [Homo sapiens, Oryctolagus cuniculus]
Ki: 0.000018 mM for Ghost band 3 polypeptide (at pH 7.0 and 25°C) [Homo sapiens, Oryctolagus cuniculus]
Localisation: membrane [Homo sapiens, Oryctolagus cuniculus]
Source tissue: erythrocyte [Homo sapiens, Oryctolagus cuniculus]; muscle [Homo sapiens, Oryctolagus cuniculus]
Names used: glyceraldehyde-3-P dehydrogenase [Homo sapiens, Oryctolagus cuniculus]

Rogalski, A.; Steck, T.; Waseem, A. Association of glyceraldehyde-3-phosphate dehydrogenase with the plasma membrane of the intact human red blood cell (1989), J. Biol. Chem., 264, 6438-6446 .
Organisms: Homo sapiens, Rattus norvegicus
Natural substrates and products: D-glyceraldehyde 3-phosphate + arsenate + NAD+ -> 1-arsono-3-phospho-D-glycerate + NADH + H+ [Homo sapiens, Rattus norvegicus]
Cofactors: NAD+ [Homo sapiens, Rattus norvegicus]
Localisation: cytoplasm [Homo sapiens, Rattus norvegicus]; plasma membrane (the enzyme is preferentially associated with the plasma membrane of erythrocytes) [Homo sapiens, Rattus norvegicus]
Source tissue: blood platelet [Homo sapiens, Rattus norvegicus]; erythrocyte [Homo sapiens, Rattus norvegicus]; reticulocyte [Rattus norvegicus]
Names used: G3PD [Homo sapiens, Rattus norvegicus]

Wu, S.; Wang, L.; Gan, R.; Tong, T.; Bian, H.; Li, Z.; Du, S.; Deng, Z.; Chen, S. Signature arsenic detoxification pathways in Halomonas sp. strain GFAJ-1 (2018), mBio, 9, e00515-18 .
Organisms: Halomonas sp. GFAJ-1
Natural substrates and products: D-glyceraldehyde 3-phosphate + arsenate + NAD+ -> 1-arsono-3-phospho-D-glycerate + NADH + H+
Cofactors: NAD+
Cloning: expressed in Escherichia coli AW3110 cells
Names used: GAPDH

Dagher, S.; Deal, W.J. [54] Glyceraldehyde-3-phosphate dehydrogenase from pig liver (1982), Methods Enzymol., 89, 310-316 .
Organisms: Sus scrofa
Natural substrates and products: D-glyceraldehyde 3-phosphate + arsenate + NAD+ -> 1-arsono-3-phospho-D-glycerate + NADH + H+
Cofactors: NAD+
Inhibitors (-): not inhibited by 1,3-diphosphoglycerate; NAD+ (product inhibition)
KM: 0.006 mM for NAD+ (at pH 8.5 and 25°C); 0.3 mM for D-glyceraldehyde 3-phosphate (at pH 8.5 and 25°C)
Source tissue: liver
Molecular weight: 145000 Da (gel filtration)
pH optimum: 8.4-8.8
pH range: 7.4-9.6 (half-maximum activity at pH 7.4 and 9.6)
pI: 8.8 (isoelectric focusing)
Stability: the enzyme is dissociated into subunits by ATP and can be reversibly dissociated by urea
Purification: ammonium sulfate precipitation, DEAE-Sephadex.column chromatography, and SE-Sephadex gel filtration
Names used: GAPDH

Speranza, M.; Ferri, G. [55] Glyceraldehyde-3-phosphate dehydrogenase (glycolytic form) from spinach leaves (1982), Methods Enzymol., 89, 316-319 .
Organisms: Spinacia oleracea
Natural substrates and products: D-glyceraldehyde 3-phosphate + arsenate + NAD+ => 1-arsono-3-phospho-D-glycerate + NADH + H+
Cofactors: NAD+
Specific activity: 80.4 µmol/min/mg (purified enzyme, at pH 8.5 and 25°C)
Localisation: cytoplasm
Source tissue: leaf
Subunits: homotetramer (4 * 37000, SDS-PAGE)
Molecular weight: 150000 Da (gel filtration)
pH optimum: 8.9-9.1
Storage: 20°C, purified enzyme, 6 months, about 70% loss of activity
Purification: ammonium sulfate precipitation, acetone precipitation, NAD-Sepharose column chromatography, and Sephadex G-100 gel filtration, and DEAE-Sephadex gel filtration

Duggleby, R.; Dennis, D. [56] Glyceraldehyde-3-phosphate dehydrogenase from pea seeds (1982), Methods Enzymol., 89, 319-325 .
Organisms: Pisum sativum
Natural substrates and products: D-glyceraldehyde 3-phosphate + arsenate + NAD+ -> 1-arsono-3-phospho-D-glycerate + NADH + H+
Substrates and products: the enzyme is absolutely specific for NAD+. NADP+ does not substitute for NAD+
Cofactors: NAD+ (the enzyme is absolutely specific for NAD+. NADP+ does not substitute for NAD+)
Inhibitors (-): D-glyceraldehyde 3-phosphate (substrate inhibition); not inhibited by NADP+; NAD+ (substrate inhibition)
Source tissue: seed
Subunits: homotetramer (4 * 36000-37000, SDS-PAGE)
Molecular weight: 145000 Da (gel filtration)
pH optimum: 8.5-9
Purification: ammonium sulfate precipitation, ethanol fractionation, and HCl precipitation
Names used: G3PDH

Oshima, T.; Fujita, S.; Imahori, K. [58] Glyceraldehyde-3-phosphate dehydrogenase from Thermus thermophilus (1982), Methods Enzymol., 89, 335-340 .
Organisms: Thermus thermophilus
Natural substrates and products: D-glyceraldehyde 3-phosphate + arsenate + NAD+ => 1-arsono-3-phospho-D-glycerate + NADH + H+
Cofactors: NAD+
Metals and ions: Cs+ (activates); K+ (activates); Li+ (activates)
Activators (+): (NH4)2SO4 (the enzyme activity is increased about 10fold in the presence of 0.045 M (NH4)2SO4); Na2SO4; NaCI; NH4Cl (25fold activation in the presence of 0.1 M)
Inhibitors (-): Cd2+ (strong inhibitor); Cu2+ (strong inhibitor); Hg2+ (strong inhibitor); Monoiodoacetamide; monoiodoacetate (potent inhibitor); Sodium tetrathionate (potent inhibitor)
KM: 0.1 mM for NAD+ (at pH 8.3 and 30°C); 0.3 mM for D-glyceraldehyde 3-phosphate (at pH 8.3 and 30°C)
Specific activity: 0.11 µmol/min/mg (crude extract, at pH 8.3 and 30°C); 5.4 µmol/min/mg (purified enzyme, at pH 8.3 and 30°C)
Subunits: homotetramer (4 * 33500, SDS-PAGE)
pH optimum: 8.3
Purification: ammonium sulfate precipitation and DEAE-Sephadex A-50 gel filtration
Names used: G3P dehydrogenase

Chen, J.; Yoshinaga, M.; Garbinski, L.; Rosen, B. Synergistic interaction of glyceraldehydes-3-phosphate dehydrogenase and ArsJ, a novel organoarsenical efflux permease, confers arsenate resistance (2016), Mol. Microbiol., 100, 945-953 .
Organisms: Pseudomonas aeruginosa
Protein: A0A071L3D0
Natural substrates and products: D-glyceraldehyde 3-phosphate + arsenate + NAD+ -> 1-arsono-3-phospho-D-glycerate + NADH + H+
Cofactors: NAD+
KM: 0.46 mM for arsenate (at pH 7.0 and 25°C)
Localisation: cytosol
Cloning: expressed in Escherichia coli AW3110 cells
Names used: GAPDH

Nemeti, B.; Csanaky, I.; Gregus, Z. Effect of an inactivator of glyceraldehyde-3-phosphate dehydrogenase, a fortuitous arsenate reductase, on disposition of arsenate in rats (2006), Toxicol. Sci., 90, 49-60 .
Organisms: Rattus norvegicus
Natural substrates and products: D-glyceraldehyde 3-phosphate + arsenate + NAD+ -> 1-arsono-3-phospho-D-glycerate + NADH + H+
Cofactors: NAD+
Inhibitors (-): (S)-alpha-cholorhydrin (100 or 200 mg/kg (S)-alpha-cholorhydrin inhibits arsenate reduction by the liver, but not by the whole body)
Localisation: cytosol
Source tissue: heart; kidney; liver; muscle
Names used: AsV reductase; GAPDH